Organisms with evidence: Chromobacterium violaceum, Homo sapiens
Source: MetaCyc

Steps:
1. L-phenylalanine + oxygen + a 5,6,7,8-tetrahydropteridine => L-tyrosine + a 4a-hydroxytetrahydropteridine (EC 1.14.16.1)
   enzyme: phenylalanine hydroxylase [Chromobacterium violaceum], encoded by phhA (CV_3180)
   enzyme: phenylalanine 4-monooxygenase [Homo sapiens], encoded by PAH (P00439); activated by L-phenylalanine (allosteric)

Genes (2): phhA, PAH

Pathway name: L-phenylalanine degradation I (aerobic)

Identifier: PHENYLALANINE-DEG1-PWY
Pathway class: L-phenylalanine Degradation
Expected taxonomic range: Fungi; Mammalia; Bacteria
